Serine/threonine-protein kinase Sgk2 (gene SGK2, UniProt Q9HBY8, HMDBP01339, locus 20q13.2); also called Serum/glucocorticoid-regulated kinase 2

Organism: Homo sapiens
Type: enzyme
EC: 2.7.11.1
General function: Involved in protein serine/threonine kinase activity
Specific function: Involved in the activation of potassium channels
Domains: Pkinase (PF00069), Pkinase_C (PF00433)

Associated metabolites
Adenosine triphosphate; ADP

Gene Ontology
Function: protein kinase activity; protein serine/threonine kinase activity; catalytic activity; transferase activity; atp binding; adenyl ribonucleotide binding; adenyl nucleotide binding; purine nucleoside binding; nucleoside binding; kinase activity; transferase activity, transferring phosphorus-containing groups; binding
Process: cellular metabolic process; metabolic process; phosphate metabolic process; phosphorus metabolic process; protein amino acid phosphorylation; phosphorylation

References
PMID 15489334, PMID 11780052, PMID 17344846, PMID 10548550, PMID 12397388